Pathway figure: Telomere length maintenance mechanisms
Paper: At the Beginning of the End and in the Middle of the Beginning: Structure and Maintenance of Telomeric DNA Repeats and Interstitial Telomeric Sequences. Anna Y. Aksenova, et al. Genes (Basel). 2019 Feb;10(2):118. PMC6410037, Figure 2
Automatic matches of the figure's words to Homo sapiens gene names (unchecked): TERT, TERC, TEN1, CTC1, STN1, RAD52, RAD51, POLD3, PCNA

Caption: Telomere length maintenance mechanisms. (A) A simplified view of telomere length control by telomerase and the CST-complex. Telomerase adds telomeric repeats to the 3’-end of the G-rich overhang. Its activity is controlled by the CST-complex, which displaces telomerase, removes secondary structures and recruits the DNA polymerase α/primase complex to synthesize the C-rich strand. Note that regulation of telomerase by the CST-complex is more complex in yeast Saccharomyces cerevisiae (see text for details). (B) A general representation of the Alternative Lengthening of Telomeres (ALT) mechanism. ALT is currently viewed as the BIR-dependent elongation of telomeres after the replication fork stalling, ultimately leading to the formation of a one-ended double-strand break. This fork stalling can be due to the formation of unusual secondary structures in telomeric DNA (such as G-quadruplexes), the presence of stable DNA-RNA structures (R-loops generated during transcription of telomere-specific RNA called TERRA) or potent protein barriers (a circle with question mark). The replicative helicase is pictured as a red ring, RNA polymerase is a yellow oval and DNA polymerases are green and blue torpedoes with rings on their rear ends representing PCNA. One-ended DSBs are then channeled into the RAD52-dependent DNA damage repair pathway. This pathway is either RAD51-dependent, which involves invasion into a homologous or homeologous duplex, or RAD51-independent, which involves single-strand annealing. (These two pathways lead to the formation of Type I and Type II survivors in telomerase-deficient S. cerevisiae, respectively.) Upon template switching, the replisome is assembled and BIR-dependent synthesis of the telomere proceeds. BIR at telomeres requires DNA polymerase δ, its accessory subunit POLD3 (Pol32 in S. cerevisiae) as well as Replication Factor C (RFC) and PCNA (see text for details). The source of templates for RAD51-independent annealing is not limited to single-stranded regions released after G-quadruplex formation in the complimentary strand. For a comprehensive review of all eligible substrates see []. Importantly, such templates may be represented by extrachromosomal telomeric circular DNAs believed to be generated from the resolution of recombination intermediates at telomeres. Other sources for template DNA during BIR-dependent telomere-lengthening could be T-loops or interstitial telomeric sequences (ITSs) (for further discussion of these issues see ).
